Organism: Francisella tularensis subsp. holarctica (strain OSU18)

Sub-pathway: L-leucine from 3-methyl-2-oxobutanoate
Step 2 of 4: 3-isopropylmalate dehydratase small subunit, gene leuD (FTH_1813), UniProt Q0BK19, EC 4.2.1.33
  (2R,3S)-3-isopropylmalate = (2S)-2-isopropylmalate [RHEA:32287]
  Evidence for the pathway: by sequence model

Pathway: L-leucine biosynthesis (amino-acid biosynthesis) in Francisella tularensis subsp. holarctica (strain OSU18).
